MicroRNAs in the Regulation of RIG-I-like Receptor Signaling Pathway: Possible Strategy for Viral Infection and Cancer
MicroRNAs in the Regulation of RIG-I-like Receptor Signaling Pathway: Possible Strategy for Viral Infection and Cancer. Dengwang Chen, et al. Biomolecules. 2023 Sep;13(9):1344. PMC10526236, F3

The hsa_circ_0000479/hsa-miR-149/RIG-I, IL-6 axis regulates SARS-CoV-2 infection. Up-expressed hsa_circ_0000479 could modulate the expression of IL-6 and RIG-I through sponging of hsa-miR-149–5p. On the one hand, activation of the RIG-I signaling pathway promotes the release of IFN-I, which exerts antiviral effects. On the other hand, the expression level of IL-6 is associated with lung inflammation and extensive lung injury.
